Caption: Simplified porphyria–haem biosynthetic pathway illustrating the enzyme defects (decreased activity for all except aminolevulinic acid (ALA) synthase 2 with which increased activity causes X-linked protoporphyria) involved in the main porphyrias.
Paper: An overview of the cutaneous porphyrias. Robert Dawe. F1000Res. 2017;6:1906. PMC5664971, F1
Pathway figure: Simplified porphyria–haem biosynthetic pathway illustrating the enzyme defects (decreased activity for all except aminolevulinic acid (ALA) synthase 2 with which increased activity causes X-linked protoporphyria) involved in the main porphyrias
